hydroquinone
Gallus gallus, Comparative Toxicogenomics Database, MeSH C031927

Hydroquinone results in increased activity of protein:
- MYB (PMID 15935814)

Hydroquinone results in increased phosphorylation of protein:
- MYB (PMID 15935814)
